# GM3
KEGG compound C04730
Also called: (N-Acetylneuraminyl)-D-galactosyl-D-glucosylceramide; alpha-N-Acetylneuraminyl-2,3-beta-D-galactosyl-1,4-beta-D-glucosylceramide; N-Acetylneuraminyl-2,3-alpha-D-galactosyl-1,4-beta-D-glucosylceramide; Neu5Ac-alpha2->3Gal-beta1->4Glc-beta1->1'Cer

Properties:
* Formula: C42H73N2O21R

Reactions:
* CMP-N-acetylneuraminate + Lactosylceramide <=> CMP + GM3 (R03488, EC 2.4.3.9)
* Lactosylceramide + N-Acetylneuraminate <=> GM3 + H2O (R03491, EC 3.2.1.18)
* CMP-N-acetylneuraminate + GM3 <=> CMP + GD3 (R04583, EC 2.4.3.8)
* UDP-N-acetyl-D-galactosamine + GM3 <=> UDP + N-Acetyl-D-galactosaminyl-(N-acetylneuraminyl)-D-galactosyl-D-glucosylceramide (R04584, EC 2.4.1.92)
* N-Acetyl-D-galactosaminyl-(N-acetylneuraminyl)-D-galactosyl-D-glucosylceramide + H2O <=> GM3 + N-Acetyl-D-galactosamine (R04586, EC 3.2.1.52)
* UDP-N-acetyl-D-galactosamine + GM3 <=> UDP + N-Acetyl-D-galactosaminyl-1,4-beta-N-acetylneuraminyl-2,3-alpha-D-galactosyl-1,4-beta-D-glucosylceramide (R04615, EC 2.4.1.-)

Pathways:
* Sphingolipid metabolism (map00600)

Networks:
* Sphingolipid degradation (nt06014)

Classification:
* Compounds with biological roles > Lipids > Glycolipids > Glycosphingolipids

Comment:
* Generic compound in reaction hierarchy
* Same as: G00108

Cross-references:
* PubChem: 7301
